Puerarin exhibits antiinflammatory properties in gunpowder smog-induced acute lung injury in rats via regulation of the renin-angiotensin system and the NFKB signaling pathway
Puerarin exhibits antiinflammatory properties in gunpowder smog-induced acute lung injury in rats via regulation of the renin-angiotensin system and the NFκB signaling pathway. Fan Zhang, et al. Exp Ther Med. 2021 Aug;22(2):809. PMC8170659, F7

Schematic diagram of the protective mechanisms of puerarin in gunpowder smog-induced acute lung injury. RAS, renin-angiotensin system.
